Curated chemical-gene interactions, Comparative Toxicogenomics Database
Organism: Rattus norvegicus

The compound binds to protein:
- Ar (PMID 14565775)

Compound: p-tert-amylphenol (MeSH C019566)
